Ortholog: hydrogenase-1 operon protein HyaF
KEGG ortholog K03618
Symbol: hyaF

## Functional classification
- KEGG Orthology (KO) > Not Included in Pathway or Brite > Poorly characterized > General function prediction only

## Genes in model organisms
- Escherichia coli K-12 MG1655: hyaF
